Reaction: S-(11-hydroxy-9-deoxy-delta12-PGD2)-glutathione (MNXM1104833) + NADP(+) (MNXM5) = S-(9-deoxy-delta12-PGD2)-glutathione (MNXM1104835) + 3 H(+) (MNXM1) + NADPH (MNXM738702)
Mass and charge balanced.
Compounds:
- S-(11-hydroxy-9-deoxy-delta12-PGD2)-glutathione (MNXM1104833; chebi:185757), C30H51N3O10S, charge 0, SMILES CCCCC[C@H](O)CC(SC[C@@H](NC(=O)CC[C@@H](N)C(=O)O)C(=O)NCC(=O)O)[C@H]1C(O)CC[C@@H]1C/C=C\CCCC(=O)O
- NADP(+) (MNXM5; chebi:58349), C21H25N7O17P3, charge -3, SMILES NC(=O)C1=CC=C[N+]([C@@H]2O[C@H](COP(=O)([O-])OP(=O)([O-])OC[C@H]3O[C@@H](N4C=NC5=C4N=CN=C5N)[C@H](OP(=O)([O-])[O-])[C@@H]3O)[C@@H](O)[C@H]2O)=C1
- S-(9-deoxy-delta12-PGD2)-glutathione (MNXM1104835; biggM:CE6241), C30H47N3O10S, charge -2, SMILES CCCCC[C@H](O)CC(SC[C@@H](NC(=O)CC[C@@H]([NH3+])C(=O)[O-])C(=O)NCC(=O)[O-])[C@H]1C(=O)CC[C@@H]1C/C=C\CCCC(=O)[O-]
- H(+) (MNXM1; mnx:PROTON), H, charge 1, SMILES [H+]
- NADPH (MNXM738702; chebi:57783), C21H26N7O17P3, charge -4, SMILES NC(=O)C1=CN([C@@H]2O[C@H](COP(=O)([O-])OP(=O)([O-])OC[C@H]3O[C@@H](N4C=NC5=C4N=CN=C5N)[C@H](OP(=O)([O-])[O-])[C@@H]3O)[C@@H](O)[C@H]2O)C=CC1

The same reaction in each source database:
- BiGG: Nicotinamide adenine dinucleotide phosphate + S-(11-hydroxy-9-deoxy-delta12-PGD2)-glutathione = H+ + Nicotinamide adenine dinucleotide phosphate - reduced + S-(9-deoxy-delta12-PGD2)-glutathione
- VMH: h + Nicotinamide adenine dinucleotide phosphate - reduced + S-(9-deoxy-delta12-PGD2)-glutathione => Nicotinamide adenine dinucleotide phosphate + S-(11-hydroxy-9-deoxy-delta12-PGD2)-glutathione

Names: RE3537

Source identifiers: BiGG RE3537C, VMH RE3537C
MetaNetX MNXR103955
